MNXR202670: reaction in the MetaNetX namespace

Reaction: (2S)-2-hydroxy-2,4-dimethylpentanenitrile (MNXM1379834) = 4-methylpentan-2-one (MNXM61763) + hydrogen cyanide (MNXM727657)
Mass and charge balanced.
Compounds:
- (2S)-2-hydroxy-2,4-dimethylpentanenitrile (MNXM1379834; chebi:197348), C7H13NO, charge 0, SMILES CC(C)C[C@](C)(O)C#N
- 4-methylpentan-2-one (MNXM61763; chebi:82344), C6H12O, charge 0, SMILES CC(=O)CC(C)C
- hydrogen cyanide (MNXM727657; chebi:18407), CHN, charge 0, SMILES [H]C#N

The same reaction in each source database:
- Rhea 77487: 4-methylpentan-2-one + hydrogen cyanide = (2S)-2-hydroxy-2,4-dimethylpentanenitrile
